A KEGG reference pathway (all organisms)

Interactions and regulation:
- Key: -> activation, -| inhibition, => induced expression, =| repressed expression, --- binding, -+- dissociation, ..> indirect effect, -/- lost interaction, ... state change.
- DNASE2 -| DNA (indirect effect)
- DNA -> CGAS; ZBP1; AIM2; DDX41; IFI16
- DNA -> RIGI (indirect effect)
- DDX41 -> STING1
- CGAS => Cyclic GMP-AMP
- Cyclic GMP-AMP -> STING1 (binding/association)
- RIGI -> MAVS
- MAVS -> NFKB1/RELA (indirect effect)
- MAVS --- STING1
- NFKB1/RELA => IL6
- IFI16 -> STING1
- ZBP1 -> TBK1; IKBKE
- ZBP1 --- IRF3; IRF7; RIPK1; RIPK3
- IKBKE --- IRF7; IRF3
- IRF3 => IFNA; IFNB
- IRF7 => IFNA; IFNB
- TBK1 --- IRF3; IRF7
- RIPK1 -> IKBKG/IKBKA/IKBKB (phosphorylation)
- IKBKG/IKBKA/IKBKB phosphorylates NFKBIB/NFKBIA
- NFKBIB/NFKBIA -+- NFKB1/RELA
- NFKB1/RELA => CCL4; CCL5; CXCL10
- ZBP1 -> the complex of RIPK3 + RIPK1 + FADD + PYCARD + CASP1 + CASP8
- AIM2 -> the complex of RIPK3 + RIPK1 + FADD + PYCARD + CASP1 + CASP8
- TREX1 -| DNA (indirect effect)
- SAMHD1 -| DNA (indirect effect)
- ADAR -| DNA (indirect effect)
- the complex of ZDHHC1_11 + STING1 -> TBK1; IKBKE
- Poxviridae RNA-binding protein E3 -| ZBP1
- M45 --- ZBP1; RIPK1
- IFI202 -| AIM2
- RIPK3 -> MLKL
- NLRP3 -> the complex of RIPK3 + RIPK1 + FADD + PYCARD + CASP1 + CASP8
- MEFV -> the complex of RIPK3 + RIPK1 + FADD + PYCARD + CASP1 + CASP8
- CASP8 -> CASP3/CASP7
- CASP3/CASP7 -> GSDME
- CASP1 -> GSDMD; IL1B; IL18; IL33

Orthologs on the map:
- deoxyribonuclease II (DNASE2, K01158) [EC 3.1.22.1]: human DNASE2, DNASE2B
- caspase 1 (CASP1, K01370) [EC 3.4.22.36]: human CASP1
- caspase 3 (CASP3, K02187) [EC 3.4.22.56]: human CASP3
- FAS-associated death domain protein (FADD, K02373): human FADD
- nuclear factor NF-kappa-B p105 subunit (NFKB1, K02580): human NFKB1
- NF-kappa-B inhibitor beta (NFKBIB, K02581): human NFKBIB
- receptor-interacting serine/threonine-protein kinase 1 (RIPK1, RIP1, K02861) [EC 2.7.11.1]: human RIPK1
- DNA-directed RNA polymerases I, II, and III subunit RPABC5 (RPABC5, RPB10, K03007): human POLR2L; budding yeast RPB10
- DNA-directed RNA polymerases I, II, and III subunit RPABC4 (RPABC4, RPB12, K03009): human POLR2K; budding yeast RPC10
- DNA-directed RNA polymerases I, II, and III subunit RPABC1 (RPABC1, RPB5, K03013): human POLR2E; budding yeast RPB5
- DNA-directed RNA polymerases I, II, and III subunit RPABC2 (RPABC2, RPB6, K03014): human POLR2F; budding yeast RPO26
- DNA-directed RNA polymerases I, II, and III subunit RPABC3 (RPABC3, RPB8, K03016): human POLR2H; budding yeast RPB8
- DNA-directed RNA polymerase III subunit RPC1 (RPC1, POLR3A, K03018) [EC 2.7.7.6]: human POLR3A; budding yeast RPO31
- DNA-directed RNA polymerase III subunit RPC11 (RPC11, POLR3K, K03019): human POLR3K; budding yeast RPC11
- DNA-directed RNA polymerases I and III subunit RPAC2 (RPAC2, RPC19, K03020): human POLR1D; budding yeast RPC19
- DNA-directed RNA polymerase III subunit RPC2 (RPC2, POLR3B, K03021) [EC 2.7.7.6]: human POLR3B; budding yeast RET1
- DNA-directed RNA polymerase III subunit RPC8 (RPC8, POLR3H, K03022): human POLR3H; budding yeast RPC25
- DNA-directed RNA polymerase III subunit RPC3 (RPC3, POLR3C, K03023): human 101060460, POLR3C; budding yeast RPC82
- DNA-directed RNA polymerase III subunit RPC7 (RPC7, POLR3G, K03024): human 101060555, POLR3G, POLR3GL; budding yeast RPC31
- DNA-directed RNA polymerase III subunit RPC6 (RPC6, POLR3F, K03025): human POLR3F; budding yeast RPC34
- DNA-directed RNA polymerase III subunit RPC4 (RPC4, POLR3D, K03026): human POLR3D; budding yeast RPC53
- DNA-directed RNA polymerases I and III subunit RPAC1 (RPAC1, RPC40, K03027): human POLR1C; budding yeast RPC40
- caspase 7 (CASP7, K04397) [EC 3.4.22.60]: human CASP7
- caspase 8 (CASP8, K04398) [EC 3.4.22.61]: human CASP8
- inhibitor of nuclear factor kappa-B kinase subunit alpha (IKBKA, IKKA, K04467) [EC 2.7.11.10]: human CHUK
- interleukin 1 beta (IL1B, K04519): human IL1B
- NF-kappa-B inhibitor alpha (NFKBIA, K04734): human NFKBIA
- transcription factor p65 (RELA, K04735): human RELA
- interleukin 6 (IL6, K05405): human IL6
- TANK-binding kinase 1 (TBK1, K05410) [EC 2.7.11.10]: human TBK1
- interferon regulatory factor 3 (IRF3, K05411): human IRF3
- interferon alpha (IFNA, K05414): human IFNA1, IFNA2, IFNA4, IFNA5, IFNA6, IFNA7, IFNA8, IFNA10, IFNA13, IFNA14, IFNA16, IFNA17, IFNA21
- interferon beta (IFNB, K05415): human IFNB1
- interleukin 18 (IL18, IL1F4, K05482): human IL18
- inhibitor of nuclear factor kappa-B kinase subunit beta (IKBKB, IKKB, K07209) [EC 2.7.11.10]: human IKBKB
- inhibitor of nuclear factor kappa-B kinase subunit gamma (IKBKG, IKKG, K07210): human IKBKG
- inhibitor of nuclear factor kappa-B kinase subunit epsilon (IKBKE, IKKE, K07211) [EC 2.7.11.10]: human IKBKE
- receptor-interacting serine/threonine-protein kinase 3 (RIPK3, K08847) [EC 2.7.11.1]: human RIPK3
- mixed lineage kinase domain-like (MLKL, K08849) [EC 2.7.11.1]: human MLKL
- interferon regulatory factor 7 (IRF7, K09447): human IRF7
- three prime repair exonuclease 1 (TREX1, K10790) [EC 3.1.11.2]: human TREX1
- C-C motif chemokine 5 (CCL5, K12499): human CCL5
- ATP-dependent RNA helicase DDX58 (RIGI, DDX58, K12646) [EC 5.6.2.6]: human RIGI
- mitochondrial antiviral-signaling protein (MAVS, IPS1, K12648): human MAVS
- stimulator of interferon genes protein (STING1, TMEM173, K12654): human STING1
- C-X-C motif chemokine 10 (CXCL10, IP10, K12671): human CXCL10
- apoptosis-associated speck-like protein containing a CARD (PYCARD, ASC, K12799): human PYCARD
- NACHT, LRR and PYD domains-containing protein 3 (NLRP3, PYPAF1, K12800): human NLRP3
- pyrin (MEFV, K12803): human MEFV
- poly(rC)-binding protein 1 (PCBP1, K12889): human PCBP1
- C-C motif chemokine 4 (CCL4, K12964): human 101060278, CCL4L1, CCL4, CCL4L2
- Z-DNA binding protein 1 (ZBP1, DAI, K12965): human ZBP1
- absent in melanoma 2 (AIM2, K12966): human AIM2
- interleukin 33 (IL33, K12967): human IL33
- double-stranded RNA-specific adenosine deaminase (ADAR, ADAR1, K12968) [EC 3.5.4.37]: human ADAR
- Poxviridae RNA-binding protein E3 (K12969)
- Murid betaherpesvirus 1 ribonucleoside-diphosphate reductase (M45, K12970) [EC 1.17.4.1]
- interferon-activable protein 202 (IFI202, K12971)
- ATP-dependent RNA helicase DDX41 (DDX41, ABS, K13116) [EC 5.6.2.7]: human DDX41
- DNA-directed RNA polymerase III subunit RPC5 (RPC5, POLR3E, K14721): human 101060521, POLR3E; budding yeast RPC37
- Ras GTPase-activating protein-binding protein 1 (G3BP1, K17265) [EC 5.6.2.5, 5.6.2.3]: human G3BP1
- cyclic GMP-AMP synthase (CGAS, MB21D1, K17834) [EC 2.7.7.86]: human CGAS
- palmitoyltransferase ZDHHC1/11 (ZDHHC1_11, K20027) [EC 2.3.1.225]: human ZDHHC1, ZDHHC11B, ZDHHC11
- gamma-interferon-inducible protein 16 (IFI16, K20914): human IFI16
- gasdermin-D (GSDMD, K20917): human GSDMD
- gasdermin-E (GSDME, DFNA5, K22146): human GSDME
- deoxynucleoside triphosphate triphosphohydrolase SAMHD1 (SAMHD1, K22544) [EC 3.1.5.-]: human SAMHD1
- zinc finger CCHC domain-containing protein 3 (ZCCHC3, K27162): human ZCCHC3

Compounds:
- DNA (C00039)
- Cyclic GMP-AMP (C20640)

This pathway is Cytosolic DNA-sensing pathway.
KEGG reference pathway map04623
Class: Organismal Systems > Immune system

Specific families of pattern recognition receptors are responsible for detecting foreign DNA from invading microbes or host cells and generating innate immune responses. DAI is the first identified sensor of cytosolic DNA which activates the IRF and NF-{kappa}B transcription factors, leading to production of type I interferon and other cytokines. The second type of cytoplasmic DNA sensor is AIM2. Upon sensing DNA, AIM2 triggers the assembly of the inflammasome, culminating in interleukin maturation. In addition to these receptors, there is a mechanism to sense foreign DNA, with the host RNA polymerase III converting the DNA into RNA for recognition by the RNA sensor RIG-I. These pathways provide various means to alert the cell.

Network elements (human):
- cGAS-STING signaling pathway (N00395)
- DNA degradation by extracellular/endolysosomal DNAse (N01571)

Related pathways:
- NF-kappa B signaling pathway (map04064)
- Ubiquitin mediated proteolysis (map04120)
- Apoptosis (map04210)
- Necroptosis (map04217)
- NOD-like receptor signaling pathway (map04621)
- RIG-I-like receptor signaling pathway (map04622)

References:
- Yanai H et al. Regulation of the cytosolic DNA-sensing system in innate immunity: a current view. Curr Opin Immunol 21:17-22 (2009) doi:10.1016/j.coi.2009.01.005
- Vilaysane A and Muruve DA. The innate immune response to DNA. Semin Immunol 21:208-14 (2009) doi:10.1016/j.smim.2009.05.006
- Takeshita F and Ishii KJ. Intracellular DNA sensors in immunity. Curr Opin Immunol 20:383-8 (2008) doi:10.1016/j.coi.2008.05.009
- Takaoka A and Shinohara S. DNA sensors in innate immune system. Uirusu 58:37-46 (2008) doi:10.2222/jsv.58.37
- Takaoka A and Taniguchi T. Cytosolic DNA recognition for triggering innate immune responses. Adv Drug Deliv Rev 60:847-57 (2008) doi:10.1016/j.addr.2007.12.002
- Kaiser WJ et al. Receptor-interacting protein homotypic interaction motif-dependent control of NF-kappa B activation via the DNA-dependent activator of IFN regulatory factors. J Immunol 181:6427-34 (2008) doi:10.4049/jimmunol.181.9.6427
- Rebsamen M et al. DAI/ZBP1 recruits RIP1 and RIP3 through RIP homotypic interaction motifs to activate NF-kappaB. EMBO Rep 10:916-22 (2009) doi:10.1038/embor.2009.109
- Wang Z et al. Regulation of innate immune responses by DAI (DLM-1/ZBP1) and other DNA-sensing molecules. Proc Natl Acad Sci U S A 105:5477-82 (2008) doi:10.1073/pnas.0801295105
- Stetson DB et al. Trex1 prevents cell-intrinsic initiation of autoimmunity. Cell 134:587-98 (2008) doi:10.1016/j.cell.2008.06.032
- Schroder K et al. Innate immunity: cytoplasmic DNA sensing by the AIM2 inflammasome. Curr Biol 19:R262-5 (2009) doi:10.1016/j.cub.2009.02.011
- Krieg AM. AIMing 2 detect foreign DNA. Sci Signal 2:pe39 (2009) doi:10.1126/scisignal.277pe39
- O'Neill LA. DNA makes RNA makes innate immunity. Cell 138:428-30 (2009) doi:10.1016/j.cell.2009.07.021
- Ishii KJ et al. A Toll-like receptor-independent antiviral response induced by double-stranded B-form DNA. Nat Immunol 7:40-8 (2006) doi:10.1038/ni1282
- Cao X. New DNA-sensing pathway feeds RIG-I with RNA. Nat Immunol 10:1049-51 (2009) doi:10.1038/ni1009-1049
- Sun L et al. Cyclic GMP-AMP synthase is a cytosolic DNA sensor that activates the type I interferon pathway. Science 339:786-91 (2013) doi:10.1126/science.1232458
- Gao M et al. cGAS/STING: novel perspectives of the classic pathway. Mol Biomed 1:7 (2020) doi:10.1186/s43556-020-00006-z
- Benjamin P et al. Spectrum of Neuroradiologic Findings Associated with Monogenic Interferonopathies. AJNR Am J Neuroradiol 43:2-10 (2022) doi:10.3174/ajnr.A7362
- Place DE et al. PANoptosis in microbial infection. Curr Opin Microbiol 59:42-49 (2021) doi:10.1016/j.mib.2020.07.012
- Jiang W et al. PANoptosis: A New Insight Into Oral Infectious Diseases. Front Immunol 12:789610 (2021) doi:10.3389/fimmu.2021.789610
- Wang Y and Kanneganti TD. From pyroptosis, apoptosis and necroptosis to PANoptosis: A mechanistic compendium of programmed cell death pathways. Comput Struct Biotechnol J 19:4641-4657 (2021) doi:10.1016/j.csbj.2021.07.038
- PubMed ids linked to this entry: 16286919, 18280611, 18375758, 18573338, 18724932, 18941233, 19122387, 19321146, 19362700, 19497760, 19567913, 19590578, 19665965, 19767723, 23258413, 32829024, 34504660, 34949589, 34970269, 35006429
